# CMP-N-acetylneuraminate-beta-galactosamide-alpha-2,3-sialyltransferase 1 (gene ST3GAL1, UniProt Q11201, HMDBP02211, locus 8q24.22); also called Alpha 2,3-ST 1, Beta-galactoside alpha-2,3-sialyltransferase 1, Gal-NAc6S, Gal-beta-1,3-GalNAc-alpha-2,3-sialyltransferase, SIAT4-A, SIATFL, ST3Gal I, ST3GalA.1, ST3GalI, ST3O, Sialyltransferase 4A

Organism: Homo sapiens
Type: enzyme
EC: 2.4.3.4, 2.4.3.2
Location: Secreted; Single-pass type II membrane protein; Golgi apparatus; Golgi stack membrane
General function: Involved in beta-galactoside alpha-2,3-sialyltransferas
Specific function: It may be responsible for the synthesis of the sequence NeuAc-alpha-2,3-Gal-beta-1,3-GalNAc- found on sugar chains O-linked to Thr or Ser and also as a terminal sequence on certain gangliosides. SIAT4A and SIAT4B sialylate the same acceptor substrates but exhibit different Km values.
Domains: Glyco_transf_29 (PF00777)

## Reactions
Cytidine 5'-monophosphate-N-acetylneuraminic acid + beta-D-galactosyl-1,3-N-acetyl-alpha-D-galactosaminyl-R = Cytidine monophosphate + alpha-N-acetylneuraminyl-2,3-beta-D-galactosyl-1,3-N-acetyl-alpha-D-galactosaminyl-R (experimental data)
CMP-N-acetylneuraminate + T antigen = CMP+ (experimental data; R05913)
CMP-N-acetylneuraminate + GM1 = CMP+GD1a (experimental data; R05942)
CMP-N-acetylneuraminate + GD1b = CMP+GT1b (experimental data; R05949)
CMP-N-acetylneuraminate + GA1 = CMP+GM1b (experimental data; R05957)
CMP-N-acetylneuraminate + Galactosylgloboside = CMP+Monosialylgalactosylgloboside (experimental data; R05967)

## Pathways
Glycosaminoglycan biosynthesis - keratan sulfate (map00533); Glycosphingolipid biosynthesis - ganglio series (map00604); Glycosphingolipid biosynthesis - globo and isoglobo series (map00603); Mucin type O-glycan biosynthesis (map00512); protein glycosylation

## Associated metabolites
Cytidine monophosphate; Cytidine 5'-monophosphate-N-acetylneuraminic acid; Ganglioside GM1 (18:1/12:0); Ganglioside GM1 (18:1/9Z-18:1); Ganglioside GM1 (18:1/16:0); Ganglioside GM1 (18:1/18:0); Ganglioside GM1 (18:1/20:0); Ganglioside GM1 (18:1/22:0); Ganglioside GM1 (d18:1/24:1(15Z)); Ganglioside GM1 (d18:1/26:1(17Z))); Ganglioside GM1 (d18:1/26:0); Ganglioside GM1 (d18:1/24:0); Ganglioside GM1 (d18:1/25:0)

## Gene Ontology
Biological process: protein phosphorylation; O-glycan processing; keratan sulfate biosynthetic process; post-translational protein modification
Cellular component: Golgi cisterna membrane; integral to Golgi membrane; extracellular region; Golgi membrane
Component: cell part; membrane part; intrinsic to organelle membrane; intrinsic to membrane; integral to golgi membrane; intrinsic to golgi membrane
Function: transferase activity, transferring glycosyl groups; sialyltransferase activity; catalytic activity; transferase activity
Molecular function: beta-galactoside (CMP) alpha-2,3-sialyltransferase activity
Process: metabolic process; macromolecule metabolic process; macromolecule modification; protein modification process; protein amino acid glycosylation

## References
PMID 15489334, PMID 8027041, PMID 7655169, PMID 10504389